Rpl13a: innate immunity interactions
Curated in InnateDB. Organism: Mus musculus.

- Eed physically associates with Rpl13a (physical association). coimmunoprecipitation, stem cell, embryo, PMID 24457600